PA4354 regulon
Pseudomonas aeruginosa PAO1, Abasy Atlas

Regulator gene: hypothetical protein

Activated targets (3):
- xenB (PA4356), xenobiotic reductase: strong evidence
- PA4355, major facilitator superfamily transporter: strong evidence
- PA4354, hypothetical protein: strong evidence
